Pathway figure: Sneaking into the viral safe-houses: Implications of host components in regulating integrity and dynamics of rotaviral replication factories
Paper: Sneaking into the viral safe-houses: Implications of host components in regulating integrity and dynamics of rotaviral replication factories. Pritam Chandra, et al. Front Cell Infect Microbiol. 2022;12:977799. PMC9515456, F1

Caption: The life cycle of RV. (1) The infectious RV TLPs adhere to the specific receptors present in lipid rafts of the host cellular plasma membrane. (2) Following receptor-mediated endocytosis and trafficking along the endosomal pathway, (3) RV TLPs shed their outermost layer and release DLPs into the cytoplasm. (4) Within DLPs, viral RNAs are transcribed with VP1 acting as a polymerase to yield (+)ssRNAs that are eventually capped by another viral protein VP3. (5) Subsequently, structural and nonstructural proteins are synthesized from RV (+)ssRNAs on cellular ribosomes. (6) NSP5 and NSP2 essentially lead to the nucleation of viroplasms on host cellular lipid droplet (LD) scaffold. (7) Inside the maturing viroplasms, accumulating VP1, VP2 and VP3 participate in the viral genome replication. Within the VP2-encaged viral cores, VP2-driven polymerase activity of VP1 initiates the biogenesis of (-)ssRNAs. De novo synthesized cores acquire the VP6 layer to form the progeny DLPs. (8) The DLPs enter into the morphogenetic assembly pathway by acquiring an outer capsid which occurs by a budding step through the ER-derived cellular membrane where VP6 on DLPs docks on NSP4 on ER-derived membrane. Inside the ER, progeny particles acquire a transient envelope. (9) Subsequently, the transient envelope dissipates, NSP4 is stripped off, and the outermost VP7-VP4 layer is assembled. Alternatively, acquisition of VP4 spikes may occur on VP7-surrounded virions within the ER-Golgi intermediate compartment (ERGIC)/plasma membrane lipid raft domains (10a) before non-lytic virion release. (10b) RV progenies may also exit through lytic mechanisms. Of note, the time kinetics of RV life cycle events is dependent on many factors most important of which are the RV strains and the host cell lines used for infection as well as the multiplicity of infection. In general, in the RV permissive cell line MA104 infected with a simian RV strain SA11 at a multiplicity of infection 3, the timeline of infection is as follows: 0-4 hours post infection (hpi) includes the early life cycle events such as the viral adsorption, entry, endosomal trafficking, initiation of transcription and translation and viroplasm nucleation; 4-8 hpi includes viroplasm maturation and concurrent viral replication, secondary transcription, and initiation of the morphogenetic assembly pathway within maturing viroplasms; 8-12 hpi includes the late life cycle events such as the morphogenetic maturation and viral release.
